# MAFB (MAF bZIP transcription factor B)

Organism: Homo sapiens
Source: OmniPath curated transcription factor targets

Targets, with the resources that list them (2):
- CCND2 (cyclin D2): CollecTRI, DoRothEA, TRRUST; PMID 15755896
- CDKN2A (cyclin dependent kinase inhibitor 2A): CollecTRI, DoRothEA, HTRI, HTRIdb; PMID 19340300
